Organism: Shewanella baltica (strain OS223)

Sub-pathway: succinate from succinyl-CoA (ligase route)
Step 1 of 1: Succinate--CoA ligase [ADP-forming] subunit beta, gene sucC (Sbal223_1838), UniProt B8E770, EC 6.2.1.5
  succinyl-CoA + ADP + phosphate => succinate + ATP + CoA [RHEA:17661]
  succinyl-CoA + GDP + phosphate => GTP + succinate + CoA [RHEA:22120]
  Cofactors: Mg(2+)
  Function: Succinyl-CoA synthetase functions in the citric acid cycle (TCA), coupling the hydrolysis of succinyl-CoA to the synthesis of either ATP or GTP and thus represents the only step of substrate-level phosphorylation in the TCA. The beta subunit provides nucleotide specificity of the enzyme and binds the substrate succinate, while the binding sites for coenzyme A and phosphate are found in the alpha subunit.
  Evidence for the pathway: by sequence model

Pathway: tricarboxylic acid cycle (carbohydrate metabolism) in Shewanella baltica (strain OS223).
